L-arginine degradation via ADI pathway in Marinomonas sp. (strain MWYL1)

Class: Amino-acid degradation

Sub-pathway: carbamoyl phosphate from L-arginine
Step 1 of 2: Arginine deiminase, gene arcA (Mmwyl1_1975), UniProt A6VWS0, EC 3.5.3.6
  L-arginine + H2O = L-citrulline + NH4(+) [RHEA:19597]
  Location: Cytoplasm
  Evidence for the pathway: by sequence model
